Kinetic measurements of one enzymatic reaction
Vibrio vulnificus: carboxynorspermidine decarboxylase (EC 4.1.1.96), nspC (Q8D8D2). Source: An alternative polyamine biosynthetic pathway is widespread in bacteria and essential for biofilm formation in Vibrio cholerae (PMID 19196710).
  - forward direction; cofactor Pyridoxal phosphate; rate law Michaelis-Menten; recombinant; pH 8, 37 °C; concentration(Pyridoxal phosphate) 5e-05 M, kcat/Km(Carboxynorspermidine) 7.4e+04 M^-1 s^-1, concentration(unknown compound) 3e-08 M, Km(Carboxynorspermidine) 0.00027 ± 3e-05 M, concentration(Carboxynorspermidine) 0.0001 to 0.0015 M, kcat 20.1 ± 0.3 s^-1

Reaction: Carboxynorspermidine <-> CO2 + Bis(3-aminopropyl)amine (SABIO-RK)